Reaction: UTP + Deoxyguanosine <-> dGMP + UDP (SABIO-RK)

Bacillus subtilis: deoxyguanosine kinase (EC 2.7.1.113), dgk (P37530). Source: Deoxynucleoside kinases encoded by the yaaG and yaaF genes of Bacillus subtilis. Substrate specificity and kinetic analysis of deoxyguanosine kinase with UTP as the preferred phosphate donor (PMID 11078735).
  Deoxyguanosine + UTP => dGMP + UDP; cofactor Mg2+; rate law Sequential ordered Bi Bi; recombinant; pH 8.5, 37 °C; kcat 1.41 s^-1, Km(Deoxyguanosine) 6e-07 M, concentration(Mg2+) 0.005 M, Vmax 5.833e-05 mol s^-1 g^-1, kcat/Km(UTP) 2.4e+05 M^-1 s^-1, kcat/Km(Deoxyguanosine) 2.4e+06 M^-1 s^-1, Km(UTP) 6e-06 M
  Deoxyguanosine + UTP => UDP + dGMP; cofactor Mg2+; rate law Competitive product inhibition; recombinant; pH 8.5, 37 °C; Ki(UDP) 6.3e-05 M, concentration(UDP) 2e-06 to 0.002 M, concentration(Mg2+) 0.005 M, concentration(UTP) 1e-06 to 0.001 M, concentration(Deoxyguanosine) 3e-06 M
  Deoxyguanosine + UTP => UDP + dGMP; cofactor Mg2+; rate law Noncompetitive product inhibition; recombinant; pH 8.5, 37 °C; concentration(UTP) 1e-06 to 0.001838 M, Ki(dGMP) 8e-06 M, concentration(dGMP) 0 to 8e-05 M, Ki(dGMP) 0.000207 M, concentration(Mg2+) 0.005 M, concentration(Deoxyguanosine) 1e-06 M
  Deoxyguanosine + UTP => dGMP + UDP; cofactor Mg2+; rate law Noncompetitive product inhibition; recombinant; pH 8.5, 37 °C; concentration(UDP) 0 to 0.0004 M, concentration(UTP) 1e-05 M, concentration(Deoxyguanosine) 5e-07 to 8e-06 M, Ki(UDP) 0.000218 M, Ki(UDP) 9.5e-05 M, concentration(Mg2+) 0.005 M
  Deoxyguanosine + UTP => dGMP + UDP; cofactor Mg2+; rate law Noncompetitive product inhibition; recombinant; pH 8.5, 37 °C; Ki(dGMP) 0.00014 M, Ki(dGMP) 6e-05 M, concentration(UTP) 1e-05 M, concentration(dGMP) 0 to 0.0002 M, concentration(Mg2+) 0.005 M, concentration(Deoxyguanosine) 5e-07 to 8e-06 M
  Deoxyguanosine + UTP => dGMP + UDP; inhibited by dGTP; cofactor Mg2+; rate law Competitive inhibition; recombinant; pH 8.5, 37 °C; Ki(dGTP) 4e-07 M
  UTP + Deoxyguanosine => dGMP + UDP; inhibited by dGTP; cofactor Mg2+; rate law Noncompetitive inhibition; recombinant; pH 8.5, 37 °C; Ki(dGTP) 1.6e-06 M, Ki(dGTP) 7e-07 M